Complex: High-throughput cluster 14
Organism: Saccharomyces cerevisiae S288C
Source: YHTP2008, clusters from affinity purification and mass spectrometry

Subunits:
1. CDC73
2. CHD1
3. CKA1
4. CKA2
5. CKB1
6. CKB2
7. CTR9
8. HOT1
9. LEO1
10. MNR2
11. PAF1
12. POB3
13. RTF1
14. SPT16
15. YLR407W

Related known complex: Casein kinase II; RNA polymerase II; SAGA complex; transcription elongation factor complex; SLIK (SAGA-like) complex; Cdc73/Paf1 complex; FACT complex